L-tryptophan biosynthesis in Azobacteroides pseudotrichonymphae genomovar. CFP2

Class: Amino-acid biosynthesis

Sub-pathway: L-tryptophan from chorismate
Step 5 of 5: Tryptophan synthase alpha chain, gene trpA (CFPG_393), UniProt B6YR34, EC 4.2.1.20
  (1S,2R)-1-C-(indol-3-yl)glycerol 3-phosphate + L-serine = D-glyceraldehyde 3-phosphate + L-tryptophan + H2O [RHEA:10532]
  Function: The alpha subunit is responsible for the aldol cleavage of indoleglycerol phosphate to indole and glyceraldehyde 3-phosphate.
  Evidence for the pathway: by sequence model
Step 5 of 5: Tryptophan synthase beta chain, gene trpB (CFPG_041), UniProt B6YQ32, EC 4.2.1.20
  (1S,2R)-1-C-(indol-3-yl)glycerol 3-phosphate + L-serine = D-glyceraldehyde 3-phosphate + L-tryptophan + H2O [RHEA:10532]
  Cofactors: pyridoxal 5'-phosphate
  Evidence for the pathway: by sequence model
